# phosphoenolpyruvate carboxykinase (ATP)
EC 4.1.1.49
Class: Lyases > Carbon-carbon lyases > Carboxy-lyases
Systematic name: ATP:oxaloacetate carboxy-lyase (transphosphorylating; phosphoenolpyruvate-forming)
Also called: phosphopyruvate carboxylase (ATP); phosphoenolpyruvate carboxylase (ambiguous); phosphoenolpyruvate carboxykinase (ambiguous); phosphopyruvate carboxykinase (adenosine triphosphate); PEP carboxylase (ambiguous); PEP carboxykinase (ambiguous); PEPCK (ATP); PEPK; PEPCK; phosphoenolpyruvic carboxylase (ambiguous); phosphoenolpyruvic carboxykinase (ambiguous); phosphoenolpyruvate carboxylase (ATP); phosphopyruvate carboxykinase (ambiguous); ATP:oxaloacetate carboxy-lyase (transphosphorylating)

[Reaction]
- ATP + oxaloacetate = ADP + phosphoenolpyruvate + CO2

[Reactions in KEGG]
- ATP + Oxaloacetate <=> ADP + Phosphoenolpyruvate + CO2 (R00341)

[Substrates]
- ATP; oxaloacetate

[Products]
- ADP; phosphoenolpyruvate; CO2

[Pathways]
- Glycolysis / Gluconeogenesis (map00010)
- Citrate cycle (TCA cycle) (map00020)
- Pyruvate metabolism (map00620)
- Carbon fixation in photosynthetic organisms (map00710)
- Metabolic pathways (map01100)
- Biosynthesis of secondary metabolites (map01110)
- Microbial metabolism in diverse environments (map01120)

[Orthologs]
- phosphoenolpyruvate carboxykinase (ATP) (pckA, K01610): budding yeast PCK1; Arabidopsis PCK1, PCK2; E. coli pck

[History]
- EC 4.1.1.49 created 1972

[References]
- Cannata JJ. Phosphoenolpyruvate carboxykinase from bakers' yeast. Isolation of the enzyme and study of its physical properties. J Biol Chem 245:792-8 (1970) PMID:5416663
- CANNATA JJ and STOPPANI AO. Phosphopyruvate carboxylase from baker's yeast. I. Isolation, purification, and characterization. J Biol Chem 238:1196-207 (1963) PMID:14018315
- CANNATA JJ and STOPPANI AO. Phosphopyruvate carboxylase from baker's yeast. II. Properties of enzyme. J Biol Chem 238:1208-12 (1963) PMID:14018316
